Formation, Liver tumor
Key event 347, AOP-Wiki

Level of organisation: Individual
Component: object hepatocellular carcinoma (D006528), action increased
Upstream events: Induction, Sustained Cell Proliferation

Part of:
- Inhibition of iNOS, hepatotoxicity, and regenerative proliferation leading to liver tumors (AOP 32, as key event)